PTP1B modulates IL-8 production via a SFK-Akt-GSK-3-C/EBPß pathway
Regulation of platelet-activating factor-induced interleukin-8 expression by protein tyrosine phosphatase 1B. Geneviève Hamel-Côté, et al. Cell Commun Signal. 2019;17:21. PMC6399872, F13

PTP1B modulates IL-8 production via a SFK-Akt-GSK-3-C/EBPß pathway. In iMo-DCs, PAF fine-tunes IL-8 production by activating PTP1B [] which in turn activates SFK. This PTP1B/SFK signaling pathway up-regulates the phosphorylation of the residues Ser21 of GSK-3α and Ser9 of GSK-3ß, decreasing the capacity of these kinases to phosphorylate their substrates. Whereas the PI3K-Akt pathway mediates the PTP1B/SFK effects on GSK-3 phosphorylation at later stimulation times, the exact mechanism by which the PTP1B/SFK signaling pathway modulates GSK-3 phosphorylation at early stimulation times remains to be identified. These increased GSK-3 phosphorylation levels result in a lower pThr235 C/EBPß and lower IL-8 production

Possible Homo sapiens genes, matched automatically to the figure's text: PCLAF, PTPN1, AKT1, AKT2, AKT3, GSK3A, GSK3B, PTHLH, PTH1R, CEBPB, NFKB1, RELA, RELB, REL, NFKB2, FOS, FOSB, JUN, JUNB, JUND, CXCL8
